Schematic model of the contributor and potential mechanism of KAL in the occurrence and development of NAFLD
Elevated Kallistatin promotes the occurrence and progression of non-alcoholic fatty liver disease. Zhenzhen Fang, et al. Signal Transduct Target Ther. 2024;9(NA). PMC10933339, F9

A schematic model of the contributor and potential mechanism of KAL in the occurrence and development of NAFLD. KAL is increased in HTG subjects and NAFLD patients. FFA, the consequent product of HTG, up-regulates KAL in hepatocytes. Elevated KAL induced hepatic steatosis and NASH by down-regulating ATGL and CGI-58 by LRP6/PKA/GSK3β pathway. Consequently, diminishing CGI-58 activated NF-κB/TNFα signaling pathway. Fenofibrate may benefit NAFLD by decreasing KAL

Automatic matches of the figure's words to Homo sapiens gene names (unchecked): LRP6, KLF4, PNPLA2, ABHD5
